K-12 lipopolysaccharide
Mus musculus, Comparative Toxicogenomics Database, MeSH C114999

K-12 lipopolysaccharide results in increased secretion of protein:
- Il6, Tnf (PMID 29175419)
- Cxcl10 (PMID 17404311)

Interactions in context:
- Adjuvants, Immunologic inhibits the reaction [K-12 lipopolysaccharide results in increased secretion of CXCL10 protein] (PMID 17404311)
- Alum Compounds inhibits the reaction [K-12 lipopolysaccharide results in increased secretion of CXCL10 protein] (PMID 17404311)
- aluminum phosphate inhibits the reaction [K-12 lipopolysaccharide results in increased secretion of CXCL10 protein] (PMID 17404311)
- MYD88 protein affects the reaction [Adjuvants, Immunologic inhibits the reaction [K-12 lipopolysaccharide results in increased secretion of CXCL10 protein]] (PMID 17404311)
- MYD88 protein affects the reaction [Alum Compounds inhibits the reaction [K-12 lipopolysaccharide results in increased secretion of CXCL10 protein]] (PMID 17404311)
- MYD88 protein affects the reaction [aluminum phosphate inhibits the reaction [K-12 lipopolysaccharide results in increased secretion of CXCL10 protein]] (PMID 17404311)
- MYD88 protein affects the reaction [K-12 lipopolysaccharide results in increased secretion of CXCL10 protein] (PMID 17404311)
- [K-12 lipopolysaccharide co-treated with Adjuvants, Immunologic] results in increased secretion of IL1B protein modified form (PMID 17404311)
- [K-12 lipopolysaccharide co-treated with Alum Compounds] results in increased secretion of IL1B protein modified form (PMID 17404311)
- [K-12 lipopolysaccharide co-treated with aluminum phosphate] results in increased secretion of IL1B protein modified form (PMID 17404311)
- MYD88 protein affects the reaction [[K-12 lipopolysaccharide co-treated with Adjuvants, Immunologic] results in increased secretion of IL1B protein modified form] (PMID 17404311)
- MYD88 protein affects the reaction [[K-12 lipopolysaccharide co-treated with Alum Compounds] results in increased secretion of IL1B protein modified form] (PMID 17404311)
- MYD88 protein affects the reaction [[K-12 lipopolysaccharide co-treated with aluminum phosphate] results in increased secretion of IL1B protein modified form] (PMID 17404311)
- [K-12 lipopolysaccharide co-treated with Adjuvants, Immunologic] results in increased secretion of IL6 protein (PMID 17404311)
- [K-12 lipopolysaccharide co-treated with Alum Compounds] results in increased secretion of IL6 protein (PMID 17404311)
- [K-12 lipopolysaccharide co-treated with aluminum phosphate] results in increased secretion of IL6 protein (PMID 17404311)
- MYD88 protein affects the reaction [[K-12 lipopolysaccharide co-treated with Adjuvants, Immunologic] results in increased secretion of IL6 protein] (PMID 17404311)
- MYD88 protein affects the reaction [[K-12 lipopolysaccharide co-treated with Alum Compounds] results in increased secretion of IL6 protein] (PMID 17404311)
- MYD88 protein affects the reaction [[K-12 lipopolysaccharide co-treated with aluminum phosphate] results in increased secretion of IL6 protein] (PMID 17404311)
- TLR4 gene mutant form inhibits the reaction [K-12 lipopolysaccharide results in increased secretion of IL6 protein] (PMID 29175419)
- ethyl 6-(N-(2-chloro-4-fluorophenyl)sulfamoyl)cyclohex-1-ene-1-carboxylate inhibits the reaction [K-12 lipopolysaccharide results in increased degradation of NFKBIA protein] (PMID 29175419)
- K-12 lipopolysaccharide results in increased phosphorylation of and results in increased degradation of NFKBIA protein (PMID 29175419)
- ethyl 6-(N-(2-chloro-4-fluorophenyl)sulfamoyl)cyclohex-1-ene-1-carboxylate inhibits the reaction [K-12 lipopolysaccharide results in increased activity of RELA protein] (PMID 29175419)
- K-12 lipopolysaccharide affects the localization of and results in increased activity of RELA protein (PMID 29175419)
- TLR4 gene mutant form inhibits the reaction [K-12 lipopolysaccharide results in increased secretion of TNF protein] (PMID 29175419)

Effects on cell and tissue processes:
- K-12 lipopolysaccharide results in decreased cell redox homeostasis, in RAW 264.7 Cells (PMID 29175419)
- [K-12 lipopolysaccharide results in decreased cell redox homeostasis] which results in decreased abundance of Antioxidants, in RAW 264.7 Cells (PMID 29175419)
- ethyl 6-(N-(2-chloro-4-fluorophenyl)sulfamoyl)cyclohex-1-ene-1-carboxylate inhibits the reaction [K-12 lipopolysaccharide results in increased positive regulation of NF-kappaB transcription factor activity], in RAW 264.7 Cells (PMID 29175419)
- K-12 lipopolysaccharide results in increased positive regulation of NF-kappaB transcription factor activity, in RAW 264.7 Cells (PMID 29175419)
- TLR4 protein promotes the reaction [K-12 lipopolysaccharide results in increased positive regulation of NF-kappaB transcription factor activity], in RAW 264.7 Cells (PMID 29175419)
- K-12 lipopolysaccharide results in increased positive regulation of protein import into nucleus, in RAW 264.7 Cells (PMID 29175419)
- [K-12 lipopolysaccharide results in increased positive regulation of protein import into nucleus] which affects the localization of RELA protein, in RAW 264.7 Cells (PMID 29175419)
- K-12 lipopolysaccharide results in increased positive regulation of reactive oxygen species biosynthetic process, in RAW 264.7 Cells (PMID 29175419)
